Pathway: pyridoxine 5'-phosphate biosynthesis
Organism: Burkholderia ambifaria (strain MC40-6)

Class: Cofactor biosynthesis

Sub-pathway: pyridoxine 5'-phosphate from D-erythrose 4-phosphate
Step 3 of 5: Phosphoserine aminotransferase, gene serC (BamMC406_0922), UniProt B1YV30, EC 2.6.1.52
  O-phospho-L-serine + 2-oxoglutarate = 3-phosphooxypyruvate + L-glutamate [RHEA:14329]
  4-(phosphooxy)-L-threonine + 2-oxoglutarate = (R)-3-hydroxy-2-oxo-4-phosphooxybutanoate + L-glutamate [RHEA:16573]
  Cofactors: pyridoxal 5'-phosphate
  Location: Cytoplasm
  Evidence for the pathway: by sequence model
